Subunit: LAMP1
Organism: Homo sapiens

Complexes listed under this subunit:
1. LAMP1 x2 [PDB; PDB:8ath]